# Zbtb17 (zinc finger and BTB domain containing 17)

Organism: Mus musculus
Source: PhosphoSitePlus regulatory sites

Modified sites with a known effect (1):
- S178 phosphorylation: GQAESASsGAEQTEK | function: molecular association, regulation | other binding: DNA (induced) | note: inhibits recruitment of HDAC1 to Cebpd promoter, suppression of inflammation | PMID 23525087

Protein type: C2H2-type zinc finger protein; DNA-binding; Transcription factor
UniProt: Q60821
